Pathway: N-acetylmuramate degradation
Organism: Bacillus cereus (strain AH820)

Class: Amino-sugar metabolism

Member: N-acetylmuramic acid 6-phosphate etherase, gene murQ (BCAH820_0918), UniProt B7JSA1, EC 4.2.1.126
  N-acetyl-D-muramate 6-phosphate + H2O = N-acetyl-D-glucosamine 6-phosphate + (R)-lactate [RHEA:26410]
  Function: Specifically catalyzes the cleavage of the D-lactyl ether substituent of MurNAc 6-phosphate, producing GlcNAc 6-phosphate and D-lactate.
  Evidence for the pathway: by sequence model
